iWFL_1372: Lysine Metabolism
Organism: Escherichia coli W
3 reactions and 3 genes.

- 2 H2O + NAD+ + Piperideine => 5-Aminopentanoate + H+ + NADH in the cytosol. Piperideine dehydrogenase (EC 1.5.1), encoded by garR [ECW_m3393].
- H2O + NAD+ + 5-Oxopentanoate <=> Glutarate + 2 H+ + NADH in the cytosol. Glutarate-semialdehyde:NAD+ oxidoreductase (EC 1.2.1.20), encoded by cspE [ECW_m0678].
- ATP + CoA + Glutarate => ADP + Glutaryl-CoA mitochondria + Phosphate in the cytosol. Glutaryl-CoA synthetase (EC 6.2.1.6), encoded by sucD [ECW_m0783].